A human signalling or metabolic network element (an asterisk marks a variant)

Definition:
CXCL12 -> CXCR4 -> GNAI -> Src

Steps:
(1) CXCL12 activates CXCR4.
(2) CXCR4 activates GNAI (GNAI1, GNAI2, GNAI3).
(3) GNAI activates Src (FGR, HCK, LYN, SRC).

Genes:
* CXCL12; C-X-C motif chemokine ligand 12 (GeneID 6387)
* CXCR4; C-X-C motif chemokine receptor 4 (GeneID 7852)
* GNAI1; G protein subunit alpha i1 (GeneID 2770)
* GNAI2; G protein subunit alpha i2 (GeneID 2771)
* GNAI3; G protein subunit alpha i3 (GeneID 2773)
* FGR; FGR proto-oncogene, Src family tyrosine kinase (GeneID 2268)
* HCK; HCK proto-oncogene, Src family tyrosine kinase (GeneID 3055)
* LYN; LYN proto-oncogene, Src family tyrosine kinase (GeneID 4067)
* SRC; SRC proto-oncogene, non-receptor tyrosine kinase (GeneID 6714)

This network is CXCR4-GNAI-Src signaling pathway.
KEGG network element N01767, Homo sapiens
Type: Reference

Network maps:
* Chemokine signaling (nt06533)

Pathways:
* Chemokine signaling pathway (hsa04062)

References:
* Wu Y and Yoder A. Chemokine coreceptor signaling in HIV-1 infection and pathogenesis. PLoS Pathog 5:e1000520 (2009) doi:10.1371/journal.ppat.1000520
* Teicher BA and Fricker SP. CXCL12 (SDF-1)/CXCR4 pathway in cancer. Clin Cancer Res 16:2927-31 (2010) doi:10.1158/1078-0432.CCR-09-2329
* Ono SJ et al. Chemokines: roles in leukocyte development, trafficking, and effector function. J Allergy Clin Immunol 111:1185-99; quiz 1200 (2003) doi:10.1067/mai.2003.1594
